N,N'-bis(3-(ethylamino)propyl)-1,7-heptanediamine
Homo sapiens, Comparative Toxicogenomics Database, MeSH C066203

Effects on cell and tissue processes:
- N,N'-bis(3-(ethylamino)propyl)-1,7-heptanediamine results in decreased cell population proliferation, in HT29 Cells (PMID 7656239)
